# svkA

Organism: Dictyostelium discoideum
Source: Gene Ontology annotations (dictyBase)

Targets (2):
- svkA (O61122), STE20 family protein kinase: target of protein kinase activity, direct assay, PMID 25607232; target of protein kinase activity, direct assay, PMID 9582328
- sevA (P10733), hypothetical protein: target of protein kinase activity, direct assay, PMID 9582328

Regulator gene: DDB_G0286359, STE20 family protein kinase
